Peptidoglycan biosynthesis in Bordetella bronchiseptica (strain ATCC BAA-588 / NCTC 13252 / RB50) (Alcaligenes bronchisepticus)

Class: Cell wall biogenesis

Member: D-alanine--D-alanine ligase, gene ddl (BB4196), UniProt Q7WFS4, EC 6.3.2.4
  2 D-alanine + ATP = D-alanyl-D-alanine + ADP + phosphate + H(+) [RHEA:11224]
  Cofactors: Mg(2+), Mn(2+)
  Location: Cytoplasm
  Evidence for the pathway: by sequence model
Member: Phospho-N-acetylmuramoyl-pentapeptide-transferase, gene mraY (BB4201), UniProt Q7WFR9, EC 2.7.8.13
  UDP-N-acetyl-alpha-D-muramoyl-L-alanyl-gamma-D-glutamyl-meso-2,6-diaminopimeloyl-D-alanyl-D-alanine + di-trans,octa-cis-undecaprenyl phosphate = di-trans,octa-cis-undecaprenyl diphospho-N-acetyl-alpha-D-muramoyl-L-alanyl-D-glutamyl-meso-2,6-diaminopimeloyl-D-alanyl-D-alanine + UMP [RHEA:28386]
  Cofactors: Mg(2+)
  Location: Cell inner membrane; Multi-pass membrane protein
  Evidence for the pathway: by sequence model
Member: Biosynthetic peptidoglycan transglycosylase, gene mtgA (BB4398), UniProt Q7WF82, EC 2.4.99.28
  [GlcNAc-(1->4)-Mur2Ac(oyl-L-Ala-gamma-D-Glu-L-Lys-D-Ala-D-Ala)](n)-di-trans,octa-cis-undecaprenyl diphosphate + beta-D-GlcNAc-(1->4)-Mur2Ac(oyl-L-Ala-gamma-D-Glu-L-Lys-D-Ala-D-Ala)-di-trans,octa-cis-undecaprenyl diphosphate = [GlcNAc-(1->4)-Mur2Ac(oyl-L-Ala-gamma-D-Glu-L-Lys-D-Ala-D-Ala)](n+1)-di-trans,octa-cis-undecaprenyl diphosphate + di-trans,octa-cis-undecaprenyl diphosphate + H(+) [RHEA:23708]
  Location: Cell inner membrane; Single-pass membrane protein
  Function: Peptidoglycan polymerase that catalyzes glycan chain elongation from lipid-linked precursors.
  Evidence for the pathway: by sequence model
Member: UDP-N-acetylglucosamine 1-carboxyvinyltransferase, gene murA (BB4852), UniProt Q7WDY6, EC 2.5.1.7
  phosphoenolpyruvate + UDP-N-acetyl-alpha-D-glucosamine = UDP-N-acetyl-3-O-(1-carboxyvinyl)-alpha-D-glucosamine + phosphate [RHEA:18681]
  Location: Cytoplasm
  Evidence for the pathway: by sequence model
Member: UDP-N-acetylenolpyruvoylglucosamine reductase, gene murB (BB3945), UniProt Q7WGH4, EC 1.3.1.98
  UDP-N-acetyl-alpha-D-muramate + NADP(+) = UDP-N-acetyl-3-O-(1-carboxyvinyl)-alpha-D-glucosamine + NADPH + H(+) [RHEA:12248]
  Cofactors: FAD
  Location: Cytoplasm
  Evidence for the pathway: by sequence model
Member: UDP-N-acetylmuramate--L-alanine ligase, gene murC (BB4197), UniProt Q7WFS3, EC 6.3.2.8
  UDP-N-acetyl-alpha-D-muramate + L-alanine + ATP = UDP-N-acetyl-alpha-D-muramoyl-L-alanine + ADP + phosphate + H(+) [RHEA:23372]
  Location: Cytoplasm
  Function: Cell wall formation.
  Evidence for the pathway: by sequence model
Member: UDP-N-acetylmuramoylalanine--D-glutamate ligase, gene murD (BB4200), UniProt Q7WFS0, EC 6.3.2.9
  UDP-N-acetyl-alpha-D-muramoyl-L-alanine + D-glutamate + ATP = UDP-N-acetyl-alpha-D-muramoyl-L-alanyl-D-glutamate + ADP + phosphate + H(+) [RHEA:16429]
  Location: Cytoplasm
  Evidence for the pathway: by sequence model
Member: UDP-N-acetylglucosamine--N-acetylmuramyl-(pentapeptide) pyrophosphoryl-undecaprenol N-acetylglucosamine transferase, gene murG (BB4198), UniProt Q7WFS2, EC 2.4.1.227
  di-trans,octa-cis-undecaprenyl diphospho-N-acetyl-alpha-D-muramoyl-L-alanyl-D-glutamyl-meso-2,6-diaminopimeloyl-D-alanyl-D-alanine + UDP-N-acetyl-alpha-D-glucosamine = di-trans,octa-cis-undecaprenyl diphospho-[N-acetyl-alpha-D-glucosaminyl-(1->4)]-N-acetyl-alpha-D-muramoyl-L-alanyl-D-glutamyl-meso-2,6-diaminopimeloyl-D-alanyl-D-alanine + UDP + H(+) [RHEA:31227]
  Location: Cell inner membrane; Peripheral membrane protein; Cytoplasmic side
  Evidence for the pathway: by sequence model
